4-methylumbelliferyl beta-D-ribopyranoside
Homo sapiens, Comparative Toxicogenomics Database, MeSH C016595

4-methylumbelliferyl beta-D-ribopyranoside analog results in decreased activity of protein:
- CA12 (PMID 22077347)
